Relations of Homo sapiens myo-inositol in Recon X, through Pathway Commons
Pathway Commons derived these pairs by rule from the database's reactions. Any PMIDs belong to those reactions, and may not test the pair.

myo-inositol is produced from 1-phosphatidyl-1D-myo-inositol(1-) [PMID 2425833, 3135804]; 1D-myo-inositol 1-phosphate(2-) [PMID 1377913, 2906139, 9322233]; 1D-myo-inositol 3-phosphate(2-) [PMID 1377913, 2906139, 9322233]; 1D-myo-inositol 4-phosphate(2-) [PMID 1377913, 2906139, 9322233]; cytidine 5'-monophosphate(2-) [PMID 2425833].
myo-inositol is used to produce 1-phosphatidyl-1D-myo-inositol(1-) [PMID 2425833, 3135804, 9407135]; D-glucuronate [PMID 15504367, 18364358]; cytidine 5'-monophosphate(2-) [PMID 2425833, 9407135].
myo-inositol reacts with CDP-diacylglycerol(2-) [PMID 2425833, 9407135]; phosphatidate(2-) [PMID 3135804].